Schematic representation of the proposed TCS pathogenesis model
Cnbp ameliorates Treacher Collins Syndrome craniofacial anomalies through a pathway that involves redox-responsive genes. Mauro S Porcel de Peralta, et al. Cell Death Dis. 2016 Oct;7(10):e2397. PMC5133970, F7

Schematic representation of the proposed TCS pathogenesis model. (a) Tcof1 haploinsufficiency leads to deficient rRNA synthesis and processing and consequent nucleolar stress. Nucleolar disruption results in: (i) stabilization of Tp53 and upregulation of pro-apoptotic genes; and (ii) an increase of cellular ROS, with the resultant upregulation of stress-response genes and decreased abundance of Cnbp. In addition to its role in ribosome biogenesis, Treacle may also be required in DNA damage repair response for protection of the neuroepithelium from oxidative stress-induced cell death. These events lead to an increase of cell death and decrease of cell proliferation, which result in facial abnormalities. Shaded in grey: ROS and Cnbp in TCS pathogenesis. (b) Proposed mechanism for craniofacial defects rescued by Cnbp. Overexpression of cnbp in TCS-like fish prevents the redox-responsive genes' upregulation and leads to decrease of cell death and craniofacial malformations

Text mining of the figure suggests these Homo sapiens genes: SF, CNBP, TP53
